# CoA-dependent NAD(P)H sulfur oxidoreductase
KEGG ortholog K18367
Symbol: CoADR
EC: 1.8.1.18

[Reactions catalysed]
Hydrogen sulfide + NAD+ <=> Sulfur + NADH + H+ (R10419)
Hydrogen sulfide + NADP+ <=> Sulfur + NADPH + H+ (R10438)

[Pathways]
Sulfur metabolism (map00920)
Metabolic pathways (map01100)
Microbial metabolism in diverse environments (map01120)
Sulfur cycle (map01320)

[Modules]
Sulfur reduction, sulfur => sulfide (M00986)

[Functional classification]
Enzymes > 1. Oxidoreductases > 1.8  Acting on a sulfur group of donors > 1.8.1  With NAD+ or NADP+ as acceptor > 1.8.1.18  NAD(P)H sulfur oxidoreductase (CoA-dependent)

[References]
Harris DR et al. Discovery and characterization of a Coenzyme A disulfide reductase from Pyrococcus horikoshii. Implications for this disulfide metabolism of anaerobic hyperthermophiles. FEBS J 272:1189-200 (2005) doi:10.1111/j.1742-4658.2005.04555.x
Schut GJ et al. Insights into the metabolism of elemental sulfur by the hyperthermophilic archaeon Pyrococcus furiosus: characterization of a coenzyme A- dependent NAD(P)H sulfur oxidoreductase. J Bacteriol 189:4431-41 (2007) doi:10.1128/JB.00031-07
